PCDH17
Organism: Homo sapiens
Identifier: O14917
Protein name: Protocadherin-17

Regulation collected from pathway and interaction resources:
1. FOXP3 (Forkhead box protein P3) regulates transcription of PCDH17 [HTRIdb; PMID 20554955]
2. Binding partners, no direction known: UBQLN4 [HPRD, SPIKE; PMID 16713569]

Intercellular roles and location: adhesion, cell adhesion, cell surface, extracellular, intracellular, plasma membrane, plasma membrane transmembrane, transmembrane, transmembrane predicted